# alpha-Ketoglutaryl-diaminobutyryl-citryl-ethanolamine + 2-Oxoglutarate + ATP <=> Achromobactin + Diphosphate + AMP
KEGG reaction R13580

Equation:
alpha-Ketoglutaryl-diaminobutyryl-citryl-ethanolamine + 2-Oxoglutarate + ATP <=> Achromobactin + Diphosphate + AMP

Orthologs:
* staphyloferrin B/achromobactin synthase (sbnC, acsA, K23375)
